Cytochromes-C550-Ox (cpd26786) in ModelSEED biochemistry

formula C34H32FeN4O4R2S2, charge -1; SMILES *SC(C)C1=C(C)C2=[N+]3C1=Cc1c(C)c(CCC(=O)[O-])c4[n]1[Fe-]31[n]3c(c(C)c(C(C)S*)c3=C2)=CC2=[N+]1C(=C4)C(CCC(=O)[O-])=C2C

Synonyms: an oxidized cytochrome c550

MetaCyc Cytochromes-C550-Ox

Consumed in:
- H2O + Aliphatic-Amines + Cytochromes-C550-Ox <=> NH3 + 2 H+ + Aldehydes + Cytochromes-C550-Red (rxn19151, EC 1.4.2.-)
- 2 Cytochromes-C550-Ox + Primary-Alcohols <=> 2 H+ + Aldehydes + 2 Cytochromes-C550-Red (rxn21643, EC 1.1.2.8)
- H2O + Alkylamines + 2 Cytochromes-C550-Ox <=> NH3 + 2 H+ + Aldehydes + 2 Cytochromes-C550-Red (rxn22909, EC 1.4.2.-)
- H2O + Aliphatic-Amines + 2 Cytochromes-C550-Ox <=> NH3 + 2 H+ + Aldehydes + 2 Cytochromes-C550-Red (rxn57525)
- n-Butanol + 2 Cytochromes-C550-Ox <=> 2 H+ + Butanal + 2 Cytochromes-C550-Red (rxn57573)
- 1,2-Ethanediol + 2 Cytochromes-C550-Ox <=> 2 H+ + Glycolaldehyde + 2 Cytochromes-C550-Red (rxn58189)